rakicidin A, rakicidin B biosynthetic gene cluster from Micromonospora purpureochromogenes (MIBiG BGC0001327)

Organism: Micromonospora purpureochromogenes (NCBI taxon 47872)
Biosynthetic class: NRPS, Type I (thioesterases IH31_RS0100610; release by macrolactonization); PKS, Type I
Locus: NZ_JOEU01000001.1, positions 164252-202669
Annotation: completeness complete, quality questionable.

Compounds
rakicidin A: C32H54N4O7, 606.3993 Da; SMILES CC(C)CCCCCCCCCCCC(C)C1OC(=O)C(NC(=O)CN(C)C(=O)\C=C/C(=C)NC(=O)C1C)C(O)C(N)=O; bioactivity: cytotoxic, surfactant; database ids npatlas:NPA019491
rakicidin B: C33H56N4O7, 620.4149 Da; SMILES CC(C)CCCCCCCCCCCCC(C)C1OC(=O)C(NC(=O)CN(C)C(=O)\C=C/C(=C)NC(=O)C1C)C(O)C(N)=O; database ids npatlas:NPA012160

Genes, in cluster order
IH31_RS0100575 (WP_036342114.1; 2906 aa, + strand): type I polyketide synthase. predicted role: biosynthetic; domain order CAL_domain - ACP - PKS_KS(Hybrid-KS) - PKS_AT - PKS_DH - PKS_ER - PKS_KR - ACP
IH31_RS34685 (WP_052165465.1; 1606 aa, + strand): type I polyketide synthase. role: scaffold biosynthesis; domain order PKS_KS(Hybrid-KS) - PKS_AT - PKS_KR - PKS_PP
IH31_RS0100585 (WP_030498974.1; 1123 aa, + strand): tyrocidine synthase 3. role: scaffold biosynthesis; domain order Condensation_LCL - AMP-binding - PCP
IH31_RS0100590 (WP_030498975.1; 1887 aa, + strand): type I polyketide synthase. role: scaffold biosynthesis; domain order PKS_KS(Hybrid-KS) - PKS_AT - PKS_DHt - PKS_KR - PKS_DH2 - PCP
IH31_RS0100595 (WP_052165466.1; 1518 aa, + strand): non-ribosomal peptide synthetase. role: scaffold biosynthesis; domain order Condensation_LCL - AMP-binding - nMT - PCP
IH31_RS0100600 (WP_030498977.1; 1569 aa, + strand): hypothetical protein. role: scaffold biosynthesis; domain order Condensation_LCL - AMP-binding - PCP - Condensation_LCL
IH31_RS0100605 (WP_030498978.1; 570 aa, + strand): hypothetical protein. role: transport
IH31_RS0100610 (WP_084212913.1; 287 aa, + strand): alpha/beta fold hydrolase. predicted role: biosynthetic, additional; domain order Thioesterase
IH31_RS0100615 (WP_030498980.1; 955 aa, + strand): hypothetical protein. predicted role: biosynthetic; domain order Condensation_DCL - AMP-binding
IH31_RS0100620 (WP_030498981.1; 329 aa, + strand): clavaminate synthase. role: tailoring; domain order TauD

Assembly line
Module 1 on IH31_RS34685 (PKS modular): ketosynthase - acyltransferase - ketoreductase - ACP
Module 2 on IH31_RS0100585 (NRPS type1): condensation (LCL) - adenylation selecting serine [Feeding study]
Module 3 on IH31_RS0100590 (PKS modular): ketosynthase - acyltransferase - ketoreductase - dehydratase - ACP
Module 4 on IH31_RS0100595 (NRPS type1): condensation (LCL) - adenylation selecting glycine [Structure-based inference] - methyltransferase
Module 5 on IH31_RS0100600 (NRPS type1): condensation (LCL) - adenylation selecting 3S-hydroxyasparagine [Structure-based inference]

References: PMID 26637117, PMID 28221346